# hsa-miR-181a-5p (part 2 of 2)

Organism: Homo sapiens
Source: miRTarBase
Content: experimentally tested microRNA to target interactions; genes are those of the organism named

Weak evidence from HITS-CLIP, PMID 22473208 (114):
- PRRC2C (proline rich coiled-coil 2C)
- CHD9 (chromodomain helicase DNA binding protein 9)
- GOT1 (glutamic-oxaloacetic transaminase 1)
- CPEB4 (cytoplasmic polyadenylation element binding protein 4)
- EED (embryonic ectoderm development)
- C2orf69 (chromosome 2 open reading frame 69)
- DAZAP2 (DAZ associated protein 2)
- EPS15 (epidermal growth factor receptor pathway substrate 15)
- CCDC88C (coiled-coil and HOOK domain protein 88C)
- SORT1 (sortilin 1)
- ZBTB4 (zinc finger and BTB domain containing 4)
- TUBB (tubulin beta class I)
- ARRDC3 (arrestin domain containing 3)
- ZBTB33 (zinc finger and BTB domain containing 33)
- GNS (glucosamine (N-acetyl)-6-sulfatase)
- PNRC2 (proline rich nuclear receptor coactivator 2)
- TBC1D13 (TBC1 domain family member 13)
- NCOA3 (nuclear receptor coactivator 3)
- SLC38A2 (solute carrier family 38 member 2)
- KIF3B (kinesin family member 3B)
- PMAIP1 (phorbol-12-myristate-13-acetate-induced protein 1)
- TFRC (transferrin receptor)
- EFCAB14 (EF-hand calcium binding domain 14)
- PGAP1 (post-GPI attachment to proteins inositol deacylase 1)
- TNRC6B (trinucleotide repeat containing adaptor 6B)
- AFF4 (ALF transcription elongation factor 4)
- GOLGA8B (golgin A8 family member B)
- SMCR8 (SMCR8-C9orf72 complex subunit)
- TTPAL (alpha tocopherol transfer protein like)
- ASB1 (ankyrin repeat and SOCS box containing 1)
- HIGD2A (HIG1 hypoxia inducible domain family member 2A)
- NMT2 (N-myristoyltransferase 2)
- G3BP2 (G3BP stress granule assembly factor 2)
- IL1A (interleukin 1 alpha)
- GSKIP (GSK3B interacting protein)
- ALDH9A1 (aldehyde dehydrogenase 9 family member A1)
- RHOG (ras homolog family member G)
- OSBPL3 (oxysterol binding protein like 3)
- PEBP1 (phosphatidylethanolamine binding protein 1)
- LMAN1 (lectin, mannose binding 1)
- ATP2B1 (ATPase plasma membrane Ca2+ transporting 1)
- CARM1 (coactivator associated arginine methyltransferase 1)
- NAA50 (N-alpha-acetyltransferase 50, NatE catalytic subunit)
- NIN (ninein)
- LRRC8D (leucine rich repeat containing 8 VRAC subunit D)
- CHCHD7 (coiled-coil-helix-coiled-coil-helix domain containing 7)
- DRAM1 (DNA damage regulated autophagy modulator 1)
- CPOX (coproporphyrinogen oxidase)
- STAG1 (STAG1 cohesin complex component)
- DYNC1LI2 (dynein cytoplasmic 1 light intermediate chain 2)
- SRGN (serglycin)
- CCNK (cyclin K)
- ZNF664 (zinc finger protein 664)
- H3C4 (H3 clustered histone 4)
- BLOC1S2 (biogenesis of lysosomal organelles complex 1 subunit 2)
- CDC50A (cell division cycle 50 P4-ATPase accessory subunit A)
- TENT4B (terminal nucleotidyltransferase 4B)
- RESF1 (retroelement silencing factor 1)
- TBL1XR1 (TBL1X/Y related 1)
- MIDEAS (mitotic deacetylase associated SANT domain protein)
- IPO5 (importin 5)
- SSX2IP (SSX family member 2 interacting protein)
- PALS1 (protein associated with LIN7 1, MAGUK p55 family member)
- FNDC3B (fibronectin type III domain containing 3B)
- PSME3IP1 (proteasome activator subunit 3 interacting protein 1)
- ACYP1 (acylphosphatase 1)
- BAZ2A (bromodomain adjacent to zinc finger domain 2A)
- TBC1D7 (TBC1 domain family member 7)
- APOL6 (apolipoprotein L6)
- NCAPG (non-SMC condensin I complex subunit G)
- RP2 (RP2 activator of ARL3 GTPase)
- SHOC2 (SHOC2 leucine rich repeat scaffold protein)
- ZFP36L1 (ZFP36 like 1 zinc finger CCCH-type)
- MTX3 (metaxin 3)
- STX2 (syntaxin 2)
- PURB (purine rich element binding protein B)
- KDM5A (lysine demethylase 5A)
- CCL22 (C-C motif chemokine ligand 22)
- GOLGA1 (golgin A1)
- FSD1L (fibronectin type III and SPRY domain containing 1 like)
- PER2 (period circadian regulator 2)
- CCNQ (cyclin Q)
- PHC3 (polyhomeotic homolog 3)
- RCOR1 (REST corepressor 1)
- SLC7A1 (solute carrier family 7 member 1)
- RAB2B (RAB2B, member RAS oncogene family)
- GK5 (glycerol kinase 5)
- SLC19A2 (solute carrier family 19 member 2)
- PBRM1 (polybromo 1)
- RAN (RAN, member RAS oncogene family)
- KIF2C (kinesin family member 2C)
- DDX52 (DExD-box helicase 52)
- CUL5 (cullin 5)
- ARRB2 (arrestin beta 2)
- ULK1 (unc-51 like autophagy activating kinase 1)
- ZNF136 (zinc finger protein 136)
- TMF1 (TATA element modulatory factor 1)
- LPCAT1 (lysophosphatidylcholine acyltransferase 1)
- CLCC1 (chloride channel CLIC like 1)
- EMSY (EMSY transcriptional repressor, BRCA2 interacting)
- SLC10A7 (solute carrier family 10 member 7)
- KPNA1 (karyopherin subunit alpha 1)
- HECW2 (HECT, C2 and WW domain containing E3 ubiquitin protein ligase 2)
- MTUS1 (microtubule associated scaffold protein 1)
- ZNF121 (zinc finger protein 121)
- GRK2 (G protein-coupled receptor kinase 2)
- SIPA1L1 (signal induced proliferation associated 1 like 1)
- TSG101 (tumor susceptibility 101)
- LONRF1 (LON peptidase N-terminal domain and ring finger 1)
- KMT2E (lysine methyltransferase 2E (inactive))
- WASHC5 (WASH complex subunit 5)
- INO80D (INO80 complex subunit D)
- NHLRC3 (NHL repeat containing 3)
- SLC25A37 (solute carrier family 25 member 37)

Weak evidence from HITS-CLIP, PMID 23313552 (7):
- ADAM17 (ADAM metallopeptidase domain 17)
- LDLR (low density lipoprotein receptor)
- PDIA6 (protein disulfide isomerase family A member 6)
- RNMT (RNA guanine-7 methyltransferase)
- TEF (TEF transcription factor, PAR bZIP family member)
- TOPBP1 (DNA topoisomerase II binding protein 1)
- ZNF253 (zinc finger protein 253)

Weak evidence from HITS-CLIP, PMID 23824327 (19):
AP3M2 AP5M1 ATXN7 ELK4 ETS1 HFM1 MEAK7 PTBP3 PTGR3 RBM25 RPS6KA3 SCN8A SLC35G3 SPTLC3 UNC5B WDR72 ZC3HAV1L ZNF556 ZNF829

Weak evidence from HITS-CLIP, PMID 27418678 (2):
HNRNPH1, WDFY3

Weak evidence from Microarray, PMID 17612493 (118):
- ACOT12 (acyl-CoA thioesterase 12)
- AIRIM (AFG2 interacting ribosome maturation factor)
- AMMECR1 (AMMECR nuclear protein 1)
- ANKRD1 (ankyrin repeat domain 1)
- ANKRD13C (ankyrin repeat domain 13C)
- ARF6 (ARF GTPase 6)
- ARL6IP6 (ARF like GTPase 6 interacting protein 6)
- ATF7IP2 (activating transcription factor 7 interacting protein 2)
- ATG10 (autophagy related 10)
- ATP6V0E1 (ATPase H+ transporting V0 subunit e1)
- BAG2 (BAG cochaperone 2)
- BPGM (bisphosphoglycerate mutase)
- BRMS1L (BRMS1 like transcriptional repressor)
- BTBD3 (BTB domain containing 3)
- C1QTNF9 (C1q and TNF related 9)
- C8A (complement C8 alpha chain)
- CCDC6 (coiled-coil domain containing 6)
- CCNG1 (cyclin G1)
- CD46 (CD46 molecule)
- CFI (complement factor I)
- CHL1 (cell adhesion molecule L1 like)
- CHRFAM7A (CHRNA7 (exons 5-10) and FAM7A (exons A-E) fusion)
- COL27A1 (collagen type XXVII alpha 1 chain)
- COPS2 (COP9 signalosome subunit 2)
- CST5 (cystatin D)
- DCST1 (DC-STAMP domain containing 1)
- DNAJC7 (DnaJ heat shock protein family (Hsp40) member C7)
- DRC9 (dynein regulatory complex subunit 9)
- DSCR8 (Down syndrome critical region 8)
- ENAH (ENAH actin regulator)
- EPHA5 (EPH receptor A5)
- EYA4 (EYA transcriptional coactivator and phosphatase 4)
- FAM47B (family with sequence similarity 47 member B)
- FBXO34 (F-box protein 34)
- FKBP10 (FKBP prolyl isomerase 10)
- FKBP7 (FKBP prolyl isomerase 7)
- FRA10AC1 (FRA10A associated CGG repeat 1)
- FSIP1 (fibrous sheath interacting protein 1)
- FXYD6 (FXYD domain containing ion transport regulator 6)
- GADD45G (growth arrest and DNA damage inducible gamma)
- GCNT1 (glucosaminyl (N-acetyl) transferase 1)
- GPR137B (G protein-coupled receptor 137B)
- GPR83 (G protein-coupled receptor 83)
- GSTM2 (glutathione S-transferase mu 2)
- HACD3 (3-hydroxyacyl-CoA dehydratase 3)
- HERC3 (HECT and RLD domain containing E3 ubiquitin protein ligase 3)
- HEY2 (hes related family bHLH transcription factor with YRPW motif 2)
- HMGB2 (high mobility group box 2)
- HSD17B3 (hydroxysteroid 17-beta dehydrogenase 3)
- IDS (iduronate 2-sulfatase)
- IFT38 (intraflagellar transport 38)
- INCENP (inner centromere protein)
- KBTBD3 (kelch repeat and BTB domain containing 3)
- KCTD3 (potassium channel tetramerization domain containing 3)
- KLRC4 (killer cell lectin like receptor C4)
- LFNG (LFNG O-fucosylpeptide 3-beta-N-acetylglucosaminyltransferase)
- LPGAT1 (lysophosphatidylglycerol acyltransferase 1)
- LRRC17 (leucine rich repeat containing 17)
- LRRN3 (leucine rich repeat neuronal 3)
- LYSMD3 (LysM domain containing 3)
- METAP1 (methionyl aminopeptidase 1)
- MOB3B (MOB kinase activator 3B)
- MRPS14 (mitochondrial ribosomal protein S14)
- MTMR12 (myotubularin related protein 12)
- NKX3-2 (NK3 homeobox 2)
- NMRK2 (nicotinamide riboside kinase 2)
- NOL4 (nucleolar protein 4)
- NRP1 (neuropilin 1)
- NUDT12 (nudix hydrolase 12)
- OFCC1 (orofacial cleft 1 candidate 1 (pseudogene))
- OR11A1 (olfactory receptor family 11 subfamily A member 1)
- OTUD1 (OTU deubiquitinase 1)
- OTX2 (orthodenticle homeobox 2)
- PCDHB8 (protocadherin beta 8)
- PCLAF (PCNA clamp associated factor)
- PHOX2A (paired like homeobox 2A)
- PLA2G4C (phospholipase A2 group IVC)
- PLCL2 (phospholipase C like 2)
- PLPBP (pyridoxal phosphate binding protein)
- PLXDC2 (plexin domain containing 2)
- PRDX3 (peroxiredoxin 3)
- PRLR (prolactin receptor)
- PRR4 (proline rich 4)
- PTGS2 (prostaglandin-endoperoxide synthase 2)
- PTPRZ1 (protein tyrosine phosphatase receptor type Z1)
- RLF (RLF zinc finger)
- ROPN1L (rhophilin associated tail protein 1 like)
- RTEL1-TNFRSF6B (RTEL1-TNFRSF6B readthrough (NMD candidate))
- S100A1 (S100 calcium binding protein A1)
- SH3BGRL (SH3 domain binding glutamate rich protein like)
- SIX6 (SIX homeobox 6)
- SLC7A11 (solute carrier family 7 member 11)
- SLCO2A1 (solute carrier organic anion transporter family member 2A1)
- SMCHD1 (structural maintenance of chromosomes flexible hinge domain containing 1)
- SNAI2 (snail family transcriptional repressor 2)
- SRPK2 (SRSF protein kinase 2)
- TAAR6 (trace amine associated receptor 6)
- TAF15 (TATA-box binding protein associated factor 15)
- TAF2 (TATA-box binding protein associated factor 2)
- TBX4 (T-box transcription factor 4)
- TCF21 (transcription factor 21)
- TMEM14A (transmembrane protein 14A)
- TMEM45A (transmembrane protein 45A)
- TMPRSS11A (transmembrane serine protease 11A)
- TSHR (thyroid stimulating hormone receptor)
- TUSC1 (tumor suppressor candidate 1)
- UGT3A1 (UDP glycosyltransferase family 3 member A1)
- USP28 (ubiquitin specific peptidase 28)
- WNT16 (Wnt family member 16)
- WNT2 (Wnt family member 2)
- WNT3A (Wnt family member 3A)
- ZNF12 (zinc finger protein 12)
- ZNF25 (zinc finger protein 25)
- ZNF426 (zinc finger protein 426)
- ZNF558 (zinc finger protein 558)
- ZNF562 (zinc finger protein 562)
- ZNF594 (zinc finger protein 594)
- ZNF652 (zinc finger protein 652)

Weak evidence from Microarray, PMID 22942087 (31):
- MADD (MAP kinase activating death domain)
- SMAD2 (SMAD family member 2)
- MAP3K3 (mitogen-activated protein kinase kinase kinase 3)
- BMP3 (bone morphogenetic protein 3)
- MMP14 (matrix metallopeptidase 14)
- ACAN (aggrecan)
- PCDHA1 (protocadherin alpha 1)
- PCDHA13 (protocadherin alpha 13)
- CDH13 (cadherin 13)
- SOX5 (SRY-box transcription factor 5)
- PCDHA10 (protocadherin alpha 10)
- PCDHA11 (protocadherin alpha 11)
- PCDHB6 (protocadherin beta 6)
- PCDHAC1 (protocadherin alpha subfamily C, 1)
- PDGFRA (platelet derived growth factor receptor alpha)
- PCDHA6 (protocadherin alpha 6)
- PDAP1 (PDGFA associated protein 1)
- PCDHA8 (protocadherin alpha 8)
- TNFRSF11B (TNF receptor superfamily member 11b)
- PCDHA12 (protocadherin alpha 12)
- TAB3 (TGF-beta activated kinase 1 (MAP3K7) binding protein 3)
- MAP4K4 (mitogen-activated protein kinase kinase kinase kinase 4)
- MAP3K10 (mitogen-activated protein kinase kinase kinase 10)
- PCDHAC2 (protocadherin alpha subfamily C, 2)
- PCDHA7 (protocadherin alpha 7)
- PCDHA3 (protocadherin alpha 3)
- PCDHA4 (protocadherin alpha 4)
- PCDHA2 (protocadherin alpha 2)
- MAPK1IP1L (mitogen-activated protein kinase 1 interacting protein 1 like)
- BMPR2 (bone morphogenetic protein receptor type 2)
- PCDHA5 (protocadherin alpha 5)

Weak evidence from Microarray, qRT-PCR, PMID 22815788 (9):
- RLIG1 (RNA 5'-phosphate and 3'-OH ligase 1)
- MOSPD1 (motile sperm domain containing 1)
- SRGAP1 (SLIT-ROBO Rho GTPase activating protein 1)
- EREG (epiregulin)
- PHLDA1 (pleckstrin homology like domain family A member 1)
- PHACTR2 (phosphatase and actin regulator 2)
- SASH1 (SAM and SH3 domain containing 1)
- PHACTR4 (phosphatase and actin regulator 4)
- UBL3 (ubiquitin like 3)

Weak evidence from PAR-CLIP, PMID 20371350 (11):
GTPBP3, ZNF846, ZNF616, TUBB2A, FAM3C, ID4, ZNF23, ZNF268, IRAK1BP1, SUV39H2, ZNF415

Weak evidence from PAR-CLIP, PMID 21572407 (21):
TMCC1 SPIRE1 SCAMP2 PLPP3 CSNK1A1 ZNF266 ZNF107 PTPDC1 ZNF780B HMGA2 NCOA7 ZNF844 FKBP1A ZNF439 KRABD4 SLC35G2 FOXL1 ARSJ CHMP2B RNF6 MRPL34

Weak evidence from PAR-CLIP, PMID 22012620 (7):
ATP8B1, GJB7, HEPHL1, PHOX2B, XPNPEP3, ZDHHC15, ZNF699

Weak evidence from PAR-CLIP, PMID 22100165 (2):
RSF1, DCAF4

Weak evidence from PAR-CLIP, PMID 22291592 (1):
FKBP1C

Weak evidence from PAR-CLIP, PMID 23446348 (10):
- ZNF440 (zinc finger protein 440)
- HSP90B1 (heat shock protein 90 beta family member 1)
- ZNF791 (zinc finger protein 791)
- MAN1A2 (mannosidase alpha class 1A member 2)
- ZFP69B (ZFP69 zinc finger protein B)
- EPS8 (EGFR pathway substrate 8, signaling adaptor)
- SEPTIN2 (septin 2)
- NPM3 (nucleophosmin/nucleoplasmin 3)
- FKBP14 (FKBP prolyl isomerase 14)
- ZFAND6 (zinc finger AN1-type containing 6)

Weak evidence from PAR-CLIP, PMID 23592263 (8):
- CAPRIN2 (caprin family member 2)
- CBX4 (chromobox 4)
- CIAO2A (cytosolic iron-sulfur assembly component 2A)
- MIGA2 (mitoguardin 2)
- NSD2 (nuclear receptor binding SET domain protein 2)
- PPP2R5E (protein phosphatase 2 regulatory subunit B'epsilon)
- SLC25A25 (solute carrier family 25 member 25)
- TNPO1 (transportin 1)

Weak evidence from PAR-CLIP, PMID 24398324 (9):
DGS2, HSPA1B, TMEM94, ZNF487, ZNF667, ZNF669, ZNF781, ZNF788P, ZNF83

Weak evidence from PAR-CLIP, PMID 26701625 (3):
ADCY9 DCBLD2 RPL13A

Weak evidence from PAR-CLIP, PMID 27292025 (6):
- PRAMEF15 (PRAME family member 15)
- CADPS2 (calcium dependent secretion activator 2)
- PRAMEF11 (PRAME family member 11)
- PRAMEF26 (PRAME family member 26)
- PRAMEF4 (PRAME family member 4)
- PRAMEF9 (PRAME family member 9)

Weak evidence from RNA-seq, qRT-PCR, PMID 33670365 (1):
- TFAM (transcription factor A, mitochondrial)

Weak evidence from Sequencing, PAR-CLIP, PMID 20371350 (2):
- LCLAT1 (lysocardiolipin acyltransferase 1)
- LBR (lamin B receptor)

Weak evidence from Sequencing, PMID 20371350 (45):
- AFTPH (aftiphilin)
- ARHGAP12 (Rho GTPase activating protein 12)
- ATP8A1 (ATPase phospholipid transporting 8A1)
- FBXO11 (F-box protein 11)
- FBXO28 (F-box protein 28)
- FBXO33 (F-box protein 33)
- FHIP1B (FHF complex subunit HOOK interacting protein 1B)
- GATAD2B (GATA zinc finger domain containing 2B)
- GIGYF1 (GRB10 interacting GYF protein 1)
- GNAI3 (G protein subunit alpha i3)
- GPRIN3 (GPRIN family member 3)
- H1-0 (H1.0 linker histone)
- H3-3B (H3.3 histone B)
- HSPA13 (heat shock protein family A (Hsp70) member 13)
- JCAD (junctional cadherin 5 associated)
- KLHL42 (kelch like family member 42)
- LGALSL (galectin like)
- MOB1A (MOB kinase activator 1A)
- MOB1B (MOB kinase activator 1B)
- NFYB (nuclear transcription factor Y subunit beta)
- NOTCH2 (notch receptor 2)
- NR6A1 (nuclear receptor subfamily 6 group A member 1)
- NUP58 (nucleoporin 58)
- PITPNB (phosphatidylinositol transfer protein beta)
- PUM1 (pumilio RNA binding family member 1)
- RNF34 (ring finger protein 34)
- SCD (stearoyl-CoA desaturase)
- SLC35B4 (solute carrier family 35 member B4)
- SLC37A3 (solute carrier family 37 member 3)
- SPRY2 (sprouty RTK signaling antagonist 2)
- SRSF7 (serine and arginine rich splicing factor 7)
- TAB2 (TGF-beta activated kinase 1 (MAP3K7) binding protein 2)
- TGFBR3 (transforming growth factor beta receptor 3)
- TGIF2 (TGFB induced factor homeobox 2)
- TIAL1 (TIA1 cytotoxic granule associated RNA binding protein like 1)
- TM9SF3 (transmembrane 9 superfamily member 3)
- TMED4 (transmembrane p24 trafficking protein 4)
- TMEM132B (transmembrane protein 132B)
- TMEM64 (transmembrane protein 64)
- TRIM2 (tripartite motif containing 2)
- YOD1 (YOD1 deubiquitinase)
- ZNF148 (zinc finger protein 148)
- ZNF35 (zinc finger protein 35)
- ZNF350 (zinc finger protein 350)
- ZNF445 (zinc finger protein 445)

Weak evidence from qRT-PCR, PMID 26693182 (1):
- ALDH1A1 (aldehyde dehydrogenase 1 family member A1)
